Nicotinurate (cpd03188) in ModelSEED biochemistry

formula C8H7N2O3, charge -1, mass 179.0; SMILES O=C([O-])CNC(=O)c1cccnc1; InChIKey ZBSGKPYXQINNGF-UHFFFAOYSA-M

Synonyms: Nicotinuric acid; Nicotinylglycine

KEGG C05380

Formed in:
- Glycine + Niacin <=> H2O + Nicotinurate (rxn01264)
- ATP + Glycine + Niacin <=> PPi + AMP + H+ + Nicotinurate (rxn11953)